Pathway figure: Andrographolide Sulfonate Is a Promising Treatment to Combat Methicillin-resistant Staphylococcus aureus and Its Biofilms
Paper: Andrographolide Sulfonate Is a Promising Treatment to Combat Methicillin-resistant Staphylococcus aureus and Its Biofilms. Lulu Zhang, et al. Front Pharmacol. 2021;12:720685. PMC8481920, F9

Caption: Changes in different metabolites and their metabolic pathways in MRSA biofilms treated with or without AS. The red font indicates the differentially altered metabolite in the pathway. The yellow background indicates that the level of the metabolite increased, and the green background indicates a decrease. The blue dashed boxes indicate pathways in which metabolic biomarkers of the MRSA biofilm are involved in the absence of the intervention. Pink dashed boxes indicate pathways in which pharmacodynamic metabolic markers of AS are involved.
